CUE5 (SGD:S000005568)
Organism: Saccharomyces cerevisiae S288C
Type: Gene Ontology causal activity model

Annotated activities:
- CUE5 acts in ubiquitin-dependent protein catabolic process (part of cellular response to nitrogen starvation) [mutant phenotype: PMID 25042851]
- CUE5 has protein-macromolecule adaptor activity; input ATG8; part of cellular response to nitrogen starvation [mutant phenotype: PMID 25042851]
- CUE5 has protein-macromolecule adaptor activity; input UBI4 [mutant phenotype: PMID 25042851]
- CUE5 has ubiquitin binding [direct assay: PMID 12628920]
Other statements:
- CUE5 (located in cytoplasm) [high throughput direct assay: PMID 14562095]